vamicamide
Canis lupus familiaris, Comparative Toxicogenomics Database, MeSH C083702

Effects on cell and tissue processes:
- vamicamide results in increased regulation of blood pressure, in Blood Vessels (PMID 8595084)
- vamicamide results in increased regulation of heart rate, in Heart (PMID 8595084)
